Pathway figure: Type 2 cytokines show diverse effect of NK cells activation
Paper: The Effect of Unconventional Cytokine Combinations on NK-Cell Responses to Viral Infection. David E. Ochayon, et al. Front Immunol. 2021;12:645850. PMC8017335, Figure 3
Text mining of the figure suggests these Homo sapiens genes: STAT4, STAT3, GZMB

Caption: Type 2 cytokines show diverse effect of NK cells activation. Two outcomes in response to IL-4, (A) Alone or combines with 1 cytokines IL-4 mediates NK cells activation which resulted in increased expression of IFN-γ, potentially via STAT5 and STAT4. (B) Suppressive effect of IL-4 resulted in reduced IFN-γ and granzyme B expression suggested by the inhibition of Tbet and STAT4 signaling pathway. (C) IL-6 shows similar suppressive effect via STAT3 signaling pathway.
